BRCA1 promotes DNA end resection, but the BRCA1-A complex suppresses excessive DNA end resection
Opposing roles of RNF8/RNF168 and deubiquitinating enzymes in ubiquitination-dependent DNA double-strand break response signaling and DNA-repair pathway choice. Shinichiro Nakada. J Radiat Res. 2016 Aug;57(Suppl 1):i33-i40. PMC4990112, F2

BRCA1 promotes DNA end resection, but the BRCA1-A complex suppresses excessive DNA end resection. (A) RAP80 binds to the K63-linked ubiquitin chain, forms the BRCA1-A complex and sequesters BRCA1 from DSB ends, enabling the suppression of excessive DNA end resection. The BRCA1•CtIP complex and BRCA1•PALB2•BRCA2 complex promote HR. (B) In the absence of RAP80, BRCA1 localizes to DSB sites independently of RAP80 and extensively promotes DNA end resection and HR. (C) BRCA1 and POH1 remove RAP80, ubiquitin chain and 53BP1 from the IRIF core, enabling DNA end resection. Ub: ubiquitin.

Text mining of the figure suggests these Homo sapiens genes: PALB2, BRCA2, BRCA1
Text mining of the figure suggests these Mus musculus genes: Palb2, Brca2, Brca1
